An enzyme

Name of this enzyme: Deleted entry
EC 2.1.3.13
Class: Transferases > Transferring one-carbon groups > Carboxy- and carbamoyltransferases

Comment
- Deleted entry: ATP carbamoyltransferase. The enzyme has been replaced by EC 6.1.2.2, nebramycin 5' synthase.

History
- EC 2.1.3.13 created 2013, deleted 2014
